Organism: Homo sapiens
Assembly: Heterooctamer

Components:
- GYS1 (Glycogen [starch] synthase, muscle, UniProt P13807), 4 copies
- GYG1 (Glycogenin-1, UniProt P46976), 4 copies

EC: 2.4.1.11
Rhea reactions: RHEA:18549
Reactome: R-HSA-3322050, R-HSA-3322062
PDB structures: 7q13, 7q0b, 7q12, 7q0s
EMDB maps: EMD-13743, EMD-13752, EMD-13751, EMD-13753
Evidence: physical interaction evidence used in manual assertion (ECO:0000353); intact:EBI-1152835
References: PMID 35835870

Complex: Glycogen synthase-glycogenin complex, GYG1-GYS1 variant
Complex Portal accession: CPX-26491
Also called: GYS1-GYG1 complex,; GYG-GYS complex

Glycogen synthase complex which extends the oligosaccharide chain formed by homodimeric glycogenin (GYG) glycosyltransferase. GYG initiates glucose polymerization by catalyzing the formation of a short alpha (1,4)-glucosyl chain which it covalently attaches via auto-glucosylation to form a glucose 1-O-tyrosyl linkage to Tyr-195 This primer glucose chain of 8-12 residues is then further elongated by the GYG-GYS complex, successively adding alpha-1,4-linked glucose residues to the nonreducing end of the polysaccharide chain, using UDP-glucose as the sugar donor with the release of UDP after which, GYG and GYS dissociate.

Properties: GYS1 forms a dimer of dimers with two major interfaces, both a tetrameric and a dimeric regulatory interface. A molecule of GYG1 binds to each corner of the GYS1 homotetramer. The activity of GYS is regulated posttranslationally by two mechanisms: activation by the effector Glucose-6-phosphate and inhibition by reversible phosphorylation at its N and C termini. Phosphorylations of specific residues are sensed by different arginine clusters, locking the GYS1 tetramer in an inhibited state via intersubunit interactions. Glucose-6-phosphate promotes a conformational change by disrupting these interactions and increases the flexibility of GYS1, which then becomes catalytically competent when the sugar donor UDP-glucose binds.

Gene Ontology: alpha-1,4-glucan glucosyltransferase (UDP-glucose donor) activity (GO:0004373); glycogen biosynthetic process (GO:0005978); catalytic complex (GO:1902494)